Source: MetaCyc pathway diagram

Processes:
1. O2 + α-linolenate => 9(S)-HPOTE
   catalysed by: 13S/9S lipoxygenase; 9S-lipoxygenase; Os03g49260
2. 9(S)-HPOTE => colnelenate + H2O
   catalysed by: 9-divinyl ether synthase
3. linoleate + O2 => (9S)-HPODE
   catalysed by: 9S-lipoxygenase; Os03g49260; 13S/9S lipoxygenase
4. (9S)-HPODE => colneleate + H2O
   catalysed by: 9-divinyl ether synthase

This is the pathway divinyl ether biosynthesis I

Identifier: PWY-5406
